hsa-miR-374c-3p
Homo sapiens, DIANA-TarBase

Experimentally supported targets (20):
DERL1, SRSF4, GUCY1A1, NEDD9, SSR1, PIK3C2A, GABRE, GNAZ, PLS3, LMO7, CFAP69, SOCS7, NOL4, GRWD1, YOD1, ELOVL5, DDX5, BARD1, ANKRD28, PFKFB2
